MNXR184412: reaction in the MetaNetX namespace

Reaction: an oxidized rusticyanin (MNXM12551) + Cytochromes-C-Reduced (MNXM537) = a reduced rusticyanin (MNXM12877) + an oxidized c-type cytochrome (MNXM230)
Mass and charge balanced.
Compounds:
- an oxidized rusticyanin (MNXM12551; metacycM:Oxidized-Rusticyanins), H2CuN2S2*4, charge 2, SMILES [*]N[Cu+2](N[*])(S[*])S[*]
- Cytochromes-C-Reduced (MNXM537; seedM:cpd26785), C34H32FeN4O4S2*2, charge -2, SMILES [*]SC(C)C1=C(C)C2=CC3=C(C(C)S[*])C(C)=C4C=C5C(C)=C(CCC(=O)[O-])C6=[N+]5[Fe-2]5(N2C1=CC1=C(C)C(CCC(=O)[O-])=C([CH+]6)N15)N43
- a reduced rusticyanin (MNXM12877; metacycM:Reduced-Rusticyanins), H2CuN2S2*4, charge 1, SMILES [*]N[Cu+](N[*])(S[*])S[*]
- an oxidized c-type cytochrome (MNXM230; metacycM:Cytochromes-C-Oxidized), C34H32FeN4O4S2*2, charge -1, SMILES [*]SC(C)C1=C(C)C2=CC3=C(C(C)S[*])C(C)=C4C=C5C(C)=C(CCC(=O)[O-])C6=[N+]5[Fe-]5(N7C(=CC1=[N+]25)C(C)=C(CCC(=O)[O-])C7=C6)N43

The same reaction in each source database:
- ModelSEED rxn42086: Cytochromes-C-Reduced + Oxidized-Rusticyanins = Cytochromes-C-Oxidized + Reduced-Rusticyanins
